Organism: Escherichia coli str. K-12 substr. MG1655
Source: Abasy Atlas
Method: natural decomposition of the regulatory network into locally independent modules

Genes:
- zraP: zinc homeostasis protein
- zraR: ZraR transcriptional activator
- zraS: ZraS sensory histidine kinase

Regulatory module: Module M31: phosphorelay signal transduction system
Enriched processes: phosphorelay signal transduction system (GO:0000160, q = 7.1e-03)
